Caption: Vitamin B6 salvage pathway. PLP is produced both via the de novo pathway in organisms containing PDX1 and PDX2 as well as by conversion from PNP or PMP via the PNP/PMP oxidase. PMP oxidation can also be catalyzed by transaminases. PN, PM, and PL are phosphorylated by the action of a PL/PN/PM kinase or by an additional PL-specific kinase for PLP. Phosphorylated derivatives are dephosphorylated by phosphatases. PL can also be converted to PN by a PL reductase. This pathway is based on data from E. coli, yeast, B. subtilis, and mammals.
Paper: Vitamer Levels, Stress Response, Enzyme Activity, and Gene Regulation of Arabidopsis Lines Mutant in the Pyridoxine/Pyridoxamine 5′-Phosphate Oxidase (PDX3) and the Pyridoxal Kinase (SOS4) Genes Involved in the Vitamin B6 Salvage Pathway. Eugenia González, et al. Plant Physiol. 2007 Nov;145(3):985-996. PMC2048783, F1
Pathway figure: Vitamin B6 salvage pathway
